Organism: not recorded
EC: 1.4.3.-

## Reactions catalysed
Histamine + Oxygen + Water => Imidazole-4-acetaldehyde + Ammonia + Hydrogen peroxide

Enzyme or complex: Diamine oxidase (Amine oxidase, aoc1, UniProt A0JMP5)